One subsystem of iSynCJ816, a genome-scale metabolic model of Synechocystis sp. PCC 6803: 2 reactions and 2 genes.
The model file names no subsystems; reactions are grouped by the subsystem or pathway that their identifiers have in BiGG, VMH, KEGG or MetaCyc, so a group may be only a fragment of its pathway.

- H+ + Lipoamide C8H15NOS2 + Pyruvate => S-Acetyldihydrolipoamide + CO2 in the cytosol. Pyruvate dehydrogenase (lipoamide) (EC 1.2.4.1), encoded by SGL_RS06345. MetaNetX MNXR102427.
- S-Acetyldihydrolipoamide + CoA <=> Acetyl-CoA + Dihydrolipoamide C8H17NOS2 in the cytosol. Pyruvate dehydrogenase (dihydrolipoamide) reversible (EC 2.3.1.168, 2.3.1.12), encoded by SGL_RS12465. MetaNetX MNXR102430.

Genes: SGL_RS06345, SGL_RS12465

Subsystem: Gluconeogenesis